Relations of Homo sapiens KLHL31 in Comparative Toxicogenomics Database, through Pathway Commons

KLHL31 is affected by 17beta-estradiol [PMID 20660070]; bisphenol A [PMID 31601247]; doxorubicin [PMID 29803840]; hydroquinone [PMID 31256213]; nickel atom [PMID 24768652, 25583101]; progesterone [PMID 20660070]; sodium arsenite [PMID 25879800]; sunitinib [PMID 31533062]; tofacitinib [PMID 25487280]; urethane [PMID 28818685].